Olfr1406 (MGI:MGI:3031240)
Organism: Mus musculus
Type: Gene Ontology causal activity model

Annotated activities:
- Or10j7 acts causally upstream of or within G protein-coupled receptor signaling pathway [PMID 14611657]
- Or10j7 acts causally upstream of or within sensory perception of smell [PMID 14611657]
- Or10j7 has olfactory receptor activity [PMID 14611657]
Other statements:
- Or10j7 (located in membrane) [PMID 14611657]